(2,4-dichlorophenoxy)acetate degradation: steps and enzymes across species

Class: Xenobiotic degradation. Curated in 3 organisms.

Members:
- Alpha-ketoglutarate-dependent 2,4-dichlorophenoxyacetate dioxygenase (EC 1.14.11.-), 2 proteins: (2,4-dichlorophenoxy)acetate + 2-oxoglutarate + O2 = 2,4-dichlorophenol + glyoxylate + succinate + CO2
- 2,4-dichlorophenol 6-monooxygenase (EC 1.14.13.20), 2 proteins: 2,4-dichlorophenol + NADPH + O2 + H(+) = 3,5-dichlorocatechol + NADP(+) + H2O
